Pathway figure: Synthetic view of key functional losses (−) and gains (+) during the evolution of Myzozoa
Paper: Rapid protein evolution, organellar reductions, and invasive intronic elements in the marine aerobic parasite dinoflagellate Amoebophrya spp. Sarah Farhat, et al. BMC Biol. 2021;19:1. PMC7789003, Fig. 1
Candidate Homo sapiens genes, from OCR of the figure and alias matching: FES, MT-CO3, MT-CO1

Caption: Synthetic view of key functional losses (−) and gains (+) during the evolution of Myzozoa. Blue shaded boxes: metabolic pathways lost or gained during evolution. Orange/green shaded boxes: metabolic pathways potentially lost when a chloroplast or a plast is retained. Amoe: Amoebophrya spp., Crypt: Cryptosporidium spp., Pfal: Plasmodium falciparum, Piro: Piroplasma, Pmar: Perkinsus marinus, Toxo: Toxoplasma gondii, : Chloroplast with 3 membranes, : Chloroplast with 4 membranes, : Plastid with 4 membranes (not detected when crossed out), : Illustration of the five complexes of the OXPHOS pathway (white when not detected, dark when detected, gray when dependent on species)
